Curated chemical-gene interactions, Comparative Toxicogenomics Database
Organism: Bombyx mori

Effects on cell and tissue processes:
- [Sodium Fluoride results in increased detection of oxidative stress] which results in increased abundance of the compound (PMID 36174832)

Compound: Malondialdehyde (MeSH D008315)
